MNXR206128: reaction in the MetaNetX namespace

Reaction: N-acetyl-beta-neuraminate (MNXM1106047) + GD1b (MNXM1563986) = GT1b (MNXM1564006) + H2O (WATER)
Not balanced or not checked.
Compounds:
- N-acetyl-beta-neuraminate (MNXM1106047; chebi:58705), C11H18NO9, charge -1, SMILES CC(=O)N[C@H]1[C@H]([C@H](O)[C@H](O)CO)O[C@](O)(C(=O)[O-])C[C@@H]1O
- GD1b (MNXM1563986; vmhM:gd1b_hs), C67H111N4O39*, charge -2, SMILES [*]C(=O)N[C@@H](CO[C@@H]1O[C@H](CO)[C@@H](O[C@@H]2O[C@H](CO)[C@H](O[C@@H]3O[C@H](CO)[C@H](O)[C@H](O[C@@H]4O[C@H](CO)[C@H](O)[C@H](O)[C@H]4O)[C@H]3NC(C)=O)[C@H](O[C@]3(C(=O)[O-])C[C@H](O)[C@@H](NC(C)=O)[C@H]([C@H](O)[C@@H](CO)O[C@]4(C(=O)[O-])C[C@H](O)[C@@H](NC(C)=O)[C@H]([C@H](O)[C@H](O)CO)O4)O3)[C@H]2O)[C@H](O)[C@H]1O)[C@H](O)/C=C/CCCCCCCCCCCCC
- GT1b (MNXM1564006; vmhM:gt1b_hs), C78H127N5O47*, charge -3, SMILES [*]C(=O)N[C@@H](CO[C@@H]1O[C@H](CO)[C@@H](O[C@@H]2O[C@H](CO)[C@H](O[C@@H]3O[C@H](CO)[C@H](O)[C@H](O[C@@H]4O[C@H](CO)[C@H](O)[C@H](O[C@]5(C(=O)[O-])C[C@H](O)[C@@H](NC(C)=O)C([C@H](O)[C@H](O)CO)O5)[C@H]4O)[C@H]3NC(C)=O)[C@H](O[C@]3(C(=O)[O-])C[C@H](O)[C@@H](NC(C)=O)C([C@H](O)[C@@H](CO)O[C@]4(C(=O)[O-])C[C@H](O)[C@@H](NC(C)=O)C([C@H](O)[C@H](O)CO)O4)O3)[C@H]2O)[C@H](O)[C@H]1O)[C@H](O)/C=C/CCCCCCCCCCCCC
- H2O (WATER; mnx:WATER), H2O, charge 0, SMILES [H]O[H]

The same reaction in each source database:
- VMH NEU23: Water + GT1b => N-acetylneuraminate + GD1b
- VMH NEU34e: Water + GT1b => N-acetylneuraminate + GD1b
